Pathway: xylene degradation
Organism: Pseudomonas putida (Arthrobacter siderocapsulatus)

Class: Xenobiotic degradation

Member: Benzene 1,2-dioxygenase subunit alpha, gene bnzA, UniProt P0C618, EC 1.14.12.3, 1.14.12.11
  benzene + NADH + O2 + H(+) = cis-1,2-dihydrobenzene-1,2-diol + NAD(+) [RHEA:13813]
  toluene + NADH + O2 + H(+) = (1S,2R)-3-methylcyclohexa-3,5-diene-1,2-diol + NAD(+) [RHEA:16737]
  Cofactors: [2Fe-2S] cluster, Fe cation
Member: Benzene 1,2-dioxygenase subunit beta, gene bnzB, UniProt P0C619, EC 1.14.12.3, 1.14.12.11
  benzene + NADH + O2 + H(+) = cis-1,2-dihydrobenzene-1,2-diol + NAD(+) [RHEA:13813]
  toluene + NADH + O2 + H(+) = (1S,2R)-3-methylcyclohexa-3,5-diene-1,2-diol + NAD(+) [RHEA:16737]
  Cofactors: [2Fe-2S] cluster, Fe cation
  Function: Catalyzes both the oxidation of benzene and toluene. The beta subunit may be responsible for the substrate specificity of the enzyme.
Member: 2-hydroxymuconate tautomerase, gene xylH, UniProt Q01468, EC 5.3.2.6
  (2Z,4E)-2-hydroxyhexa-2,4-dienedioate = (3E)-2-oxohex-3-enedioate [RHEA:33431] PMID:1339435
Member: 2-hydroxymuconate tautomerase, gene xylH, UniProt Q8RQD2, EC 5.3.2.6
  (2Z,4E)-2-hydroxyhexa-2,4-dienedioate = (3E)-2-oxohex-3-enedioate [RHEA:33431]
  Function: Catalyzes the ketonization of 2-hydroxymuconate stereoselectively to yield 2-oxo-3-hexenedioate.
